Curated chemical-gene interactions, Comparative Toxicogenomics Database
Organism: Oryctolagus cuniculus

Interactions in context:
- [the compound results in increased abundance of Selenium] inhibits the reaction [[Cadmium Chloride results in increased abundance of Cadmium] which results in increased expression of ATG12 mRNA] (PMID 34252479)
- [the compound results in increased abundance of Selenium] inhibits the reaction [[Cadmium Chloride results in increased abundance of Cadmium] which results in increased expression of ATG3 mRNA] (PMID 34252479)
- [the compound results in increased abundance of Selenium] inhibits the reaction [[Cadmium Chloride results in increased abundance of Cadmium] which results in increased expression of ATG5 mRNA] (PMID 34252479)
- [the compound results in increased abundance of Selenium] inhibits the reaction [[Cadmium Chloride results in increased abundance of Cadmium] which results in increased expression of ATG7 mRNA] (PMID 34252479)
- [the compound results in increased abundance of Selenium] inhibits the reaction [[Cadmium Chloride results in increased abundance of Cadmium] which results in increased expression of BECN1 mRNA] (PMID 34252479)
- [the compound results in increased abundance of Selenium] inhibits the reaction [[Cadmium Chloride results in increased abundance of Cadmium] which results in increased expression of BECN1 protein] (PMID 34252479)
- [the compound results in increased abundance of Selenium] inhibits the reaction [[Cadmium Chloride results in increased abundance of Cadmium] which results in increased expression of HMOX1 mRNA] (PMID 34252479)
- [the compound results in increased abundance of Selenium] which results in increased expression of HMOX1 protein (PMID 34252479)
- [the compound results in increased abundance of Selenium] inhibits the reaction [[Cadmium Chloride results in increased abundance of Cadmium] which results in decreased expression of KEAP1 mRNA] (PMID 34252479)
- [the compound results in increased abundance of Selenium] inhibits the reaction [[Cadmium Chloride results in increased abundance of Cadmium] which results in increased expression of MAP1LC3B mRNA] (PMID 34252479)
- [the compound results in increased abundance of Selenium] inhibits the reaction [[Cadmium Chloride results in increased abundance of Cadmium] which results in increased expression of MAPK1 mRNA] (PMID 34252479)
- [the compound results in increased abundance of Selenium] inhibits the reaction [[Cadmium Chloride results in increased abundance of Cadmium] which results in increased expression of NFE2L2 mRNA] (PMID 34252479)
- [the compound results in increased abundance of Selenium] inhibits the reaction [[Cadmium Chloride results in increased abundance of Cadmium] which results in increased expression of NFE2L2 protein] (PMID 34252479)
- [the compound results in increased abundance of Selenium] inhibits the reaction [[Cadmium Chloride results in increased abundance of Cadmium] which results in increased expression of NQO1 mRNA] (PMID 34252479)
- [the compound results in increased abundance of Selenium] inhibits the reaction [[Cadmium Chloride results in increased abundance of Cadmium] which results in decreased expression of PRKAA1 mRNA] (PMID 34252479)
- [the compound results in increased abundance of Selenium] inhibits the reaction [[Cadmium Chloride results in increased abundance of Cadmium] which results in increased expression of PRKAA2 mRNA] (PMID 34252479)
- [the compound results in increased abundance of Selenium] inhibits the reaction [[Cadmium Chloride results in increased abundance of Cadmium] which results in increased expression of PRKAB1 mRNA] (PMID 34252479)
- [the compound results in increased abundance of Selenium] inhibits the reaction [[Cadmium Chloride results in increased abundance of Cadmium] which results in decreased expression of PRKAB2 mRNA] (PMID 34252479)
- [the compound results in increased abundance of Selenium] inhibits the reaction [[Cadmium Chloride results in increased abundance of Cadmium] which results in increased expression of PRKAG3 mRNA] (PMID 34252479)
- [the compound results in increased abundance of Selenium] inhibits the reaction [[Cadmium Chloride results in increased abundance of Cadmium] which results in increased expression of SQSTM1 mRNA] (PMID 34252479)

Effects on cell and tissue processes:
- [the compound results in increased abundance of Selenium] inhibits the reaction [[Cadmium Chloride results in increased abundance of Cadmium] which results in increased mitochondrion organization], in Cerebrum, Mitochondria (PMID 34252479)
- [the compound results in increased abundance of Selenium] inhibits the reaction [[Cadmium Chloride results in increased abundance of Cadmium] which results in increased necrotic cell death], in Brain, Neurons (PMID 34252479)
- [the compound results in increased abundance of Selenium] inhibits the reaction [[Cadmium Chloride results in increased abundance of Cadmium] which results in increased vacuole organization], in Brain, Neurons (PMID 34252479)

Compound: Sodium Selenite (MeSH D018038)
